cGAS/STING pathway, a major cytosolic dsDNA sensing pathway mediating type I IFN signalingcGAS is localized close to the plasma membrane
DNA Sensing in the Innate Immune Response. Benoit Briard, et al. Physiology (Bethesda). 2020 Mar 1;35(2):112-124. PMC7276919, FIGURE 2

cGAS/STING pathway, a major cytosolic dsDNA sensing pathway mediating type I IFN signalingcGAS is localized close to the plasma membrane. The recognition of dsDNA forms a complex with cGAS dimers binding to two dsDNA strands. cGAS-dsDNA binding induces a conformational phase transition for the catalytic synthesis of cGAMP from ATP and GTP. The human cGAS (hcGAS) has K187 and L195 mutations, which necessitate longer dsDNA for activation and cause low levels of cGAMP production in response to dsDNA. cGAMP binds to STING and recruits IKKα and TBK1 to activate IRF3 for type I IFN production. Additionally, after cGAMP binding, STING interacts with LC3 and promotes non-canonical autophagy through an ATG5-dependent mechanism after TBK1 degradation to control viral replication.

Text mining of the figure suggests these Homo sapiens genes: CGAS, ATG5, TBK1, CHUK, IRF3, SGCG
